# mmu-miR-182-3p

Organism: Mus musculus
Source: miRTarBase
Content: experimentally tested microRNA to target interactions; genes are those of the organism named

Repressed targets with strong evidence (3):
- Deptor (DEP domain containing MTOR-interacting protein): Luciferase reporter assay, Western blotting, qRT-PCR; PMID 32510855
- Per2 (period circadian clock 2): Luciferase reporter assay, qRT-PCR, Western blotting; PMID 33443164
- Rtn4 (reticulon 4): Immunohistochemistry, Luciferase reporter assay, qRT-PCR, Western blot; PMID 27763637
